Organism: Zea mays (Maize)

Member: Dihydroflavonol 4-reductase, gene A1, UniProt P51108, EC 1.1.1.219, 1.1.1.234
  a (2R,3S,4S)-leucoanthocyanidin + NADP(+) = a (2R,3R)-dihydroflavonol + NADPH + H(+) [RHEA:54444]
  (2S)-flavan-4-ol + NADP(+) = (2S)-flavanone + NADPH + H(+) [RHEA:11228]
  Function: Bifunctional enzyme involved in flavonoid metabolism.
Member: Leucoanthocyanidin dioxygenase, gene A2, UniProt P41213, EC 1.14.20.4
  a (2R,3S,4S)-leucoanthocyanidin + 2-oxoglutarate + O2 = a 4-H-anthocyanidin with a 3-hydroxy group + succinate + CO2 + 2 H2O [RHEA:54432]
  Cofactors: Fe cation, L-ascorbate
Member: Anthocyanidin 3-O-glucosyltransferase, gene BZ1, UniProt P16166, EC 2.4.1.115
  an anthocyanidin + UDP-alpha-D-glucose + H(+) = an anthocyanidin 3-O-beta-D-glucoside + UDP [RHEA:20093]
Member: Anthocyanidin 3-O-glucosyltransferase, gene BZ1, UniProt P16165, EC 2.4.1.115
  an anthocyanidin + UDP-alpha-D-glucose + H(+) = an anthocyanidin 3-O-beta-D-glucoside + UDP [RHEA:20093]
Member: Anthocyanidin 3-O-glucosyltransferase, gene BZ1, UniProt P16167, EC 2.4.1.115
  an anthocyanidin + UDP-alpha-D-glucose + H(+) = an anthocyanidin 3-O-beta-D-glucoside + UDP [RHEA:20093]
Member: Probable glutathione S-transferase BZ2, gene BZ2, UniProt P50472, EC 2.5.1.18
  RX + glutathione = an S-substituted glutathione + a halide anion + H(+) [RHEA:16437]

Pathway: anthocyanin biosynthesis (pigment biosynthesis) in Zea mays (Maize).
